MNXR202151: reaction in the MetaNetX namespace

Reaction: 4 5'-deoxyadenosine (MNXM1103313) + a glycerol dibiphytanyl glycerol tetraether phospholipid (MNXM1561223) + 2 A (MNXM35) + 4 L-methionine (MNXM738804) = 2 AH2 (MNXM1105763) + 4 S-adenosyl-L-methionine (MNXM1363767) + 2 a 2,3-di-O-phytanyl-sn-glycerophospholipid (MNXM1561225)
Not balanced or not checked.
Compounds:
- 5'-deoxyadenosine (MNXM1103313; chebi:17319), C10H13N5O3, charge 0, SMILES C[C@H]1O[C@@H](N2C=NC3=C2N=CN=C3N)[C@H](O)[C@@H]1O
- a glycerol dibiphytanyl glycerol tetraether phospholipid (MNXM1561223; chebi:194022), C86H170O12P2*2, charge -2, SMILES [*]OP(=O)([O-])OCC1COCCC(C)CCCC(C)CCCC(C)CCCC(C)CCC(C)CCCC(C)CCCC(C)CCCC(C)CCOC(COP(=O)([O-])O[*])COCCC(C)CCCC(C)CCCC(C)CCCC(C)CCC(C)CCCC(C)CCCC(C)CCCC(C)CCO1
- A (MNXM35; chebi:13193), H4*, charge 0, SMILES [H][*]([H])([H])[H]
- L-methionine (MNXM738804; chebi:57844), C5H11NO2S, charge 0, SMILES CSCC[C@H]([NH3+])C(=O)[O-]
- AH2 (MNXM1105763; chebi:17499), H4*, charge 0, SMILES [H][*]([H])([H])[H]
- S-adenosyl-L-methionine (MNXM1363767; chebi:59789), C15H23N6O5S, charge 1, SMILES C[S+](CC[C@H]([NH3+])C(=O)[O-])C[C@H]1O[C@@H](N2C=NC3=C2N=CN=C3N)[C@H](O)[C@@H]1O
- a 2,3-di-O-phytanyl-sn-glycerophospholipid (MNXM1561225; chebi:194024), C43H87O6P*, charge -1, SMILES [*]OP(=O)([O-])OC[C@H](COCC[C@H](C)CCC[C@H](C)CCC[C@H](C)CCCC(C)C)OCC[C@H](C)CCC[C@H](C)CCC[C@H](C)CCCC(C)C

The same reaction in each source database:
- Rhea 74691: 2 a 2,3-di-O-phytanyl-sn-glycerophospholipid + 2 AH2 + 4 S-adenosyl-L-methionine = a glycerol dibiphytanyl glycerol tetraether phospholipid + 4 5'-deoxyadenosine + 4 L-methionine + 2 A + 4 H(+)
